Possible Homo sapiens genes, matched automatically to the figure's text: ICAM1, IL1B, IL6
Possible Mus musculus genes, matched automatically to the figure's text: Il6, Jak2, Jak1, Stat3, Stat1

Caption: Inflammatory responses elicited by e-liquid vaping. E-liquid vaping results in recruitment of immune cells to the site of exposure, i.e. nasal and throat epithelial cells. Tissue macrophages are among the first lines of defence activated by exposure to e-cigarette vapours. Activated macrophages participate in phagocytosis and release pro-inflammatory cytokines such as interleukin (IL)-6, IL-10, IL-1β, etc. a) In turn, these cytokines lead to B-cell and T-cell differentiation and participate in downstream signalling mechanisms. b) IL-6 mediated activation of the JAK–STAT (Janus tyrosine kinase/signal transducer and activator of transcription) pathway is one such downstream pathway that is known to be activated by the action of e-vapours. IL-6 production by exposure to e-vapours causes STAT3 phosphorylation which further elicits production of other cytokines and chemokines, and, most importantly promotes neutrophil adhesion and migration into the lungs. c) Neutrophil migration into the tissue results in release of neutrophil elastase and matrix metallopeptidase-9, which in turn causes tissue destruction in emphysematous lungs and chronic obstructive pulmonary disease. d) Furthermore, neutrophils release various cytokines and chemokines such as tumour necrosis factor (TNF)-α, IL-10 and IL-1β, which activate p38 and nuclear factor (NF)-кB mediated signalling pathways that might result in inflammation or apoptosis. e) Exposure to e-vapours further results in release of β-defensins by epithelial cells. β-defensins have antimicrobial actions and participate in eliciting an inflammatory response; however, production of the SPLUNC1 (short palate, lung and nasal epithelium clone 1) protein known to induce innate immunity in airway epithelial cells is lowered on exposure to e-vapours. ICAM: intercellular adhesion molecule.
Paper: Immunological and toxicological risk assessment of e-cigarettes. Gagandeep Kaur, et al. Eur Respir Rev. 2018 Mar 31;27(147):170119. PMC9489161, F2
Pathway figure: Immunological and toxicological risk assessment of e-cigarettes
